Organism: Homo sapiens
Specific function: Acts as transcriptional repressor and plays a role in gene silencing. Does not bind to DNA by itself (PubMed:12124384). Binds to DNA with a preference for sites containing methylated CpG dinucleotides (in vitro). Binds to a lesser degree DNA containing unmethylated CpG dinucleotides (PubMed:24307175). Recruits histone deacetylases and DNA methyltransferases.
Domains: MBD (PF01429), MBD_C (PF14048), MBDa (PF16564)

## Associated metabolites
CpG dinucleotides

## Gene Ontology
Biological process: regulation of DNA methylation; histone acetylation; response to nutrient levels; methylation-dependent chromatin silencing; embryonic organ development; tissue development; ATP-dependent chromatin remodeling; regulation of signal transduction by p53 class mediator; negative regulation of transcription from RNA polymerase II promoter; brain development; aging; response to estradiol stimulus; heart development; in utero embryonic development
Cellular component: cytoplasm; protein-containing complex; heterochromatin; nucleoplasm; NuRD complex; chromatin
Molecular function: DNA binding; chromatin binding; methyl-CpG binding

## References
PMID 14702039, PMID 15489334, PMID 19608861, PMID 18669648, PMID 19690332, PMID 17081983, PMID 15057824, PMID 9774669, PMID 10947852, PMID 11102443, PMID 12183469, PMID 20068231, PMID 23186163, PMID 21269460, PMID 28112733, PMID 21406692, PMID 12124384, PMID 11756549, PMID 15454082, PMID 18644863, PMID 23361464, PMID 24385926, PMID 24307175

Protein: Methyl-CpG-binding domain protein 3 (gene MBD3, UniProt O95983, HMDBP12767); also called Methyl-CpG-binding protein MBD3